Comprehensive Logic Based Analyses of Toll-Like Receptor 4 Signal Transduction Pathway
Comprehensive Logic Based Analyses of Toll-Like Receptor 4 Signal Transduction Pathway. Mahesh Kumar Padwal, et al. PLoS One. 2014;9(4):e92481. PMC3974726, F8

Positive and negative signaling path from the ERK1/2 to IL-10 is shown. Red bar show inhibition and black shows activatory signal.

Candidate Homo sapiens genes, from OCR of the figure and alias matching: MAPK1, MAPK3, RPS6KA5, FOS, NFKB1, ZFP36, SH3BP4, IL10
